Dikicioglu2018 - Genome-scale metabolic model of Saccharomyces cerevisiae including comprehensive iron metabolism network (BioModels MODEL1709260000): Styrene degradation
Organism: Saccharomyces cerevisiae S288C
1 reaction and 2 genes.
The model assigns no subsystems; reactions are grouped by the KEGG pathway of their KEGG reaction, so a group may be only a fragment of its pathway.

- H2O + NAD + phenylacetaldehyde → 2 H+ + NADH + phenylacetic acid in the cytoplasm. aldehyde dehydrogenase (phenylacetaldehyde, NAD), encoded by ALD3 [YMR169C] or ALD2 [YMR170C]. PMID 8801420.